MNXR105432: Xanthurenic acid exchange

Reaction: xanthurenate [side 1] = xanthurenate [side 2]
Mass and charge balanced. Transport between compartments.
Compounds:
- xanthurenate (MNXM5989; chebi:71201), C10H6NO4, charge -1, SMILES O=C([O-])C1=CC(O)=C2C=CC=C(O)C2=N1

The same reaction in each source database:
- BiGG EX_C02470_e (Xanthurenic acid exchange): Xanthurenic acid [model boundary] = Xanthurenic acid [extracellular]
- BiGG r1030 (Transport reaction): Xanthurenic acid [extracellular] = Xanthurenic acid [cytosol]
- VMH r1030: Xanthurenic acid [cytosol] => Xanthurenic acid [extracellular]
